TRNA modification in Enterobacter sp. (strain 638)

Class: tRNA modification

Member: tRNA-cytidine(32) 2-sulfurtransferase, gene ttcA (Ent638_2142), UniProt A4WAT7, EC 2.8.1.-
  cytidine(32) in tRNA + S-sulfanyl-L-cysteinyl-[cysteine desulfurase] + AH2 + ATP => 2-thiocytidine(32) in tRNA + L-cysteinyl-[cysteine desulfurase] + A + AMP + diphosphate + H(+) [RHEA:57048]
  Cofactors: Mg(2+), [4Fe-4S] cluster
  Location: Cytoplasm
  Function: Catalyzes the ATP-dependent 2-thiolation of cytidine in position 32 of tRNA, to form 2-thiocytidine (s(2)C32). The sulfur atoms are provided by the cysteine/cysteine desulfurase (IscS) system.
  Evidence for the pathway: by sequence model
Member: Sulfur carrier protein TusA, gene tusA (Ent638_3877), UniProt A4WFQ2
  Location: Cytoplasm
  Function: Sulfur carrier protein involved in sulfur trafficking in the cell. Part of a sulfur-relay system required for 2-thiolation during synthesis of 2-thiouridine of the modified wobble base 5-methylaminomethyl-2-thiouridine (mnm(5)s(2)U) in tRNA. Interacts with IscS and stimulates its cysteine desulfurase activity. Accepts an activated sulfur from IscS, which is then transferred to TusD, and thus determines the direction of sulfur flow from IscS to 2-thiouridine formation. Also appears to be involved in sulfur transfer for the biosynthesis of molybdopterin.
  Evidence for the pathway: by sequence model
